MNXR162765: Sulfoquinovosyldiacylglycerol synthase(16:1(9Z)/24:0)

Reaction: 1,2-Diacyl-sn-glycerol (16:1(9Z)/24:0) (MNXM1091531) + UDP-alpha-D-6-sulfoquinovose (MNXM3379) = Sulfoquinovosyl diacylglycerol(16:1(9Z)/24:0) (MNXM1094137) + UDP (MNXM1102128)
Not balanced or not checked.
Compounds:
- 1,2-Diacyl-sn-glycerol (16:1(9Z)/24:0) (MNXM1091531; biggM:12dgr1619Z240)
- UDP-alpha-D-6-sulfoquinovose (MNXM3379; chebi:60009), C15H21N2O19P2S, charge -3, SMILES O=C1C=CN([C@@H]2O[C@H](COP(=O)([O-])OP(=O)([O-])O[C@H]3O[C@H](CS(=O)(=O)[O-])[C@@H](O)[C@H](O)[C@H]3O)[C@@H](O)[C@H]2O)C(=O)N1
- Sulfoquinovosyl diacylglycerol(16:1(9Z)/24:0) (MNXM1094137; biggM:sqdg1619Z240)
- UDP (MNXM1102128; chebi:58223), C9H11N2O12P2, charge -3, SMILES O=C1C=CN([C@@H]2O[C@H](COP(=O)([O-])OP(=O)([O-])[O-])[C@@H](O)[C@H]2O)C(=O)N1

The same reaction in each source database:
- BiGG SQDGS_HDE_TTC_c (Sulfoquinovosyldiacylglycerol synthase(16:1(9Z)/24:0)): H+ + UDP C9H11N2O12P2 + Sulfoquinovosyl diacylglycerol(16:1(9Z)/24:0) = UDP-6-sulfoquinovose + 1,2-Diacyl-sn-glycerol (16:1(9Z)/24:0)
